Organism: Cutibacterium acnes (strain DSM 16379 / KPA171202) (Propionibacterium acnes)

Sub-pathway: 1-deoxy-D-xylulose 5-phosphate from D-glyceraldehyde 3-phosphate and pyruvate
Step 1 of 1: 1-deoxy-D-xylulose-5-phosphate synthase, gene dxs (PPA1062), UniProt Q6A8V3, EC 2.2.1.7
  D-glyceraldehyde 3-phosphate + pyruvate + H(+) = 1-deoxy-D-xylulose 5-phosphate + CO2 [RHEA:12605]
  Cofactors: Mg(2+), thiamine diphosphate
  Function: Catalyzes the acyloin condensation reaction between C atoms 2 and 3 of pyruvate and glyceraldehyde 3-phosphate to yield 1-deoxy-D-xylulose-5-phosphate (DXP).
  Evidence for the pathway: by sequence model

Pathway: 1-deoxy-D-xylulose 5-phosphate biosynthesis (metabolic intermediate biosynthesis) in Cutibacterium acnes (strain DSM 16379 / KPA171202) (Propionibacterium acnes).
